A microbial biodegradation pathway
1,1,1-Trichloro-2,2-bis-(4'-chlorophenyl)ethane (DDT), the first chlorinated organic insecticide, is a widely distributed and persistent xenobiotic contaminant in the environment. DDT is not metabolized very rapidly by animals; instead, it is deposited and stored in the fatty tissues. The biological half-life of DDT is about eight years; that is, it takes about eight years for an animal to metabolize half of the amount it assimilates. If ingestion continues at a steady rate, DDT builds up within the animal over time. Despite being banned in the United States, DDT continues to be widely used in many developing nations.This page shows only its anaerobic pathway. The aerobic degradation of DDT is documented elsewhere in the UM-BBD.
The steps labeled A, D, E and F are mutiple steps whose intermediates are not identified yet. Step E and its successor steps degrade DDM aerobically. The steps labeled B and C may be non-enzymatic reactions (Wedemeyer G Applied Microbiology (1967) 15: 569-574; Matsumura F and Benezet H (1978) Microbial Degradation of Insecticides in Pesticide Microbiology (Ttill IR and Wright SRL) New York: Academic Press P640).
Organisms known to start this pathway: Enterobacter aerogenes; Klebsiella pneumoniae subsp.; Proteus vulgaris; Synechococcus sp..

Reactions in order from the starting compound:
1. DDT dehydrochlorinase (EC 4.5.1.1): 1,1,1-Trichloro-2,2-bis-(4'-chlorophenyl)ethane (DDT) (Clc1ccc(cc1)C(c1ccc(Cl)cc1)C(Cl)(Cl)Cl) => 1,1-Dichloro-2,2-bis(4'-chlorophenyl)ethylene (DDE) (ClC(Cl)=C(c1ccc(Cl)cc1)c1ccc(Cl)cc1) + HCl; rule bt0275: 1-Chlorinated-2,2-bis-(4'-chlorophenyl)ethane derivative to bis-(4'-Chlorophenyl)ethylene derivative; reference: Hay AG, Focht DD. Appl Environ Microbiol (1998) 64(6): 2141-6.
2. DDT reductive dehalogenase (EC 1.97.1.-): 1,1,1-Trichloro-2,2-bis-(4'-chlorophenyl)ethane (DDT) (Clc1ccc(cc1)C(c1ccc(Cl)cc1)C(Cl)(Cl)Cl) + H+ + 2e- => 1,1-Dichloro-2,2-bis(4'-chlorophenyl)ethane (DDD) (ClC(Cl)C(c1ccc(Cl)cc1)c1ccc(Cl)cc1) + Cl-; rule bt0029: organoHalide to RH; reference: Wedemeyer G. Appl Microbiol (1967) 15(3): 569-74.
3. DDD dehydrochlorinase (EC 4.5.1.-): 1,1-Dichloro-2,2-bis(4'-chlorophenyl)ethane (DDD) (ClC(Cl)C(c1ccc(Cl)cc1)c1ccc(Cl)cc1) => 1-Chloro-2,2-bis(4'-chlorophenyl)ethylene (DDMU) (ClC=C(c1ccc(Cl)cc1)c1ccc(Cl)cc1) + HCl; rule bt0275: 1-Chlorinated-2,2-bis-(4'-chlorophenyl)ethane derivative to bis-(4'-Chlorophenyl)ethylene derivative; reference: Wedemeyer G. Appl Microbiol (1967) 15(3): 569-74.
4. DDMS dehydrogenase (EC 1.3.-.-): 1-Chloro-2,2-bis(4'-chlorophenyl)ethylene (DDMU) (ClC=C(c1ccc(Cl)cc1)c1ccc(Cl)cc1) + 2H+ + 2e- => 1-Chloro-2,2-bis(4'-chlorophenyl)ethane (DDMS) (ClCC(c1ccc(Cl)cc1)c1ccc(Cl)cc1); rule bt0291: Alkene to Alkane; reference: Wedemeyer G. Appl Microbiol (1967) 15(3): 569-74.
5. DDMS dehydrochlorinase (EC 4.5.1.-): 1-Chloro-2,2-bis(4'-chlorophenyl)ethane (DDMS) (ClCC(c1ccc(Cl)cc1)c1ccc(Cl)cc1) => unsym-bis(4'-Chlorophenyl)ethylene (DDNU) (Clc1ccc(cc1)C(=C)c1ccc(Cl)cc1) + HCl; rule bt0275: 1-Chlorinated-2,2-bis-(4'-chlorophenyl)ethane derivative to bis-(4'-Chlorophenyl)ethylene derivative; reference: Matsumura, F., & Benezet, H. (1978). Microbial Degradation of Insecticides. In Ttill, I. R., & Wright, S. R. L., Pesticide Microbiology (p. 640). New York: Academic Press.
6. DDMS dehalogenase (EC 3.8.1.-): 1-Chloro-2,2-bis(4'-chlorophenyl)ethane (DDMS) (ClCC(c1ccc(Cl)cc1)c1ccc(Cl)cc1) + OH- => 2,2-bis(4'-Chlorophenyl)ethanol (DDOH) (OCC(c1ccc(Cl)cc1)c1ccc(Cl)cc1) + Cl-; rule bt0022: Halomethyl derivative to 1-Methylalcohol derivative; reference: Wedemeyer G. Appl Microbiol (1967) 15(3): 569-74.
7. DDNU hydratase (EC 4.2.1.-): unsym-bis(4'-Chlorophenyl)ethylene (DDNU) (Clc1ccc(cc1)C(=C)c1ccc(Cl)cc1) + H2O => 2,2-bis(4'-Chlorophenyl)ethanol (DDOH) (OCC(c1ccc(Cl)cc1)c1ccc(Cl)cc1); reference: Matsumura, F., & Benezet, H. (1978). Microbial Degradation of Insecticides. In Ttill, I. R., & Wright, S. R. L., Pesticide Microbiology (p. 640). New York: Academic Press.
8. no enzyme named: 2,2-bis(4'-Chlorophenyl)ethanol (DDOH) (OCC(c1ccc(Cl)cc1)c1ccc(Cl)cc1) + H2O => bis(4'-Chlorophenyl)acetate (DDA) ([O-]C(=O)C(c1ccc(Cl)cc1)c1ccc(Cl)cc1) + 2H+ + 2e- + 3H+ + 2e-; via [bis(4'-Chlorophenyl)ethanal]; rule bt0001: primary Alcohol to Aldehyde; rule bt0003: Aldehyde to Carboxylate; reference: Matsumura, F., & Benezet, H. (1978). Microbial Degradation of Insecticides. In Ttill, I. R., & Wright, S. R. L., Pesticide Microbiology (p. 640). New York: Academic Press.
9. no enzyme named: bis(4'-Chlorophenyl)acetate (DDA) ([O-]C(=O)C(c1ccc(Cl)cc1)c1ccc(Cl)cc1) => 4,4'-Dichlorobenzophenone (DBP) (Clc1ccc(cc1)C(=O)c1ccc(Cl)cc1); rule bt0051: 2- or 3- substituted Carboxylate to RH + CO2; rule bt0242: secondary Aliphatic to secondary Alcohol; rule bt0002: secondary Alcohol to Ketone; reference: Matsumura, F., & Benezet, H. (1978). Microbial Degradation of Insecticides. In Ttill, I. R., & Wright, S. R. L., Pesticide Microbiology (p. 640). New York: Academic Press.
10. DDA decarboxylase (EC 4.1.1.-): bis(4'-Chlorophenyl)acetate (DDA) ([O-]C(=O)C(c1ccc(Cl)cc1)c1ccc(Cl)cc1) + H+ => bis(4'-Chlorophenyl)methane (DDM) (Clc1ccc(Cc2ccc(Cl)cc2)cc1) + CO2; rule bt0051: 2- or 3- substituted Carboxylate to RH + CO2; reference: Wedemeyer G. Appl Microbiol (1967) 15(3): 569-74.
11. no enzyme named: bis(4'-Chlorophenyl)methane (DDM) (Clc1ccc(Cc2ccc(Cl)cc2)cc1) => 4-Chlorophenylacetate ([O-]C(=O)Cc1ccc(Cl)cc1); reference: Wedemeyer G. Appl Microbiol (1967) 15(3): 569-74.
Shares reactions with the pathways: 1,1,1-Trichloro-2,2-bis-(4'-chlorophenyl)ethane (DDT).

Text map:
    1,1,1-Trichloro-2,2-        1,1,1-Trichloro-2,2-
 bis(4'-chlorophenyl)ethane  bis(4'-chlorophenyl)ethane
           (DDT)                        (DDT)
     Synechococcus sp.          Klebsiella pneumoniae subsp.
     Proteus vulgaris                     |
             |                            |
             |                            |
             |                            | DDT dehydrochlorinase
             V A                          |
             |                            |
             |                            |
             V                            V
    1,1-Dichloro-2,2-             1,1-Dichloro-2,2-
 bis(4'-chlorophenyl)ethane  bis(4'-chlorophenyl)ethylene
           (DDD)                        (DDE)
             |           from the         |
DDD dehydro- |  +---- Aerobic Pathway     |
  chlorinase |  |                         |
             |  |                         V
             |  |                       to the
             V  V                   Aerobic Pathway
       1-Chloro-2,2-
   bis(4'-chlorophenyl)-
     ethylene (DDMU)
             |
             | DDMS
             | dehydrogenase
             |
             V
       1-Chloro-2,2-
   bis(4'-Chlorophenyl)- ---------------------------------------------+
       ethane (DDMS)                                                  |
             |                                                        |
             |                                                        |
             | DDMS dehalogenase                                 DDMS |
             |                                      dehydrochlorinase |
             |                          DDNU                          |
             V                        hydratase                       V
 2,2-bis(4'-Chlorophenyl)- <---------------------------- unsym-bis(4'-Chlorophenyl)-
      ethanol (DDOH)                                           ethylene (DDNU)
             |
             |
             V F
             |
             |
             V                            D
 bis(4'-Chlorophenyl)acetate ---------------------------> 4,4'-Dichlorobenzophenone
           (DDA)                                                    (DBP)
             |
             |
             | DDA decarboxylase
             |
             |
             V
 bis(4'-Chlorophenyl)methane
           (DDM)
             |
             |
             V E
             |
             |
             V
 4-Chlorophenylacetate
             |
             |
             |
             |
             V
          to the
    L-Tyrosine Pathway

Pathway: 1,1,1-Trichloro-2,2-bis-(4'-chlorophenyl)ethane (DDT) (anaerobic) (EAWAG-BBD).